Plekho1 (pleckstrin homology domain containing O1)
Mus musculus, PhosphoSitePlus regulatory sites

Protein type: Adaptor/scaffold; Tumor suppressor
UniProt: Q9JIY0

Modified sites with a known effect (1):
- S341 phosphorylation: KAKDPPQsPPDSESE | function: protein degradation; ubiquitination | PMID 24777252
